prostaglandin G2(1-) (Homo sapiens): relations recorded in HumanCyc
These relations were computed from reaction records, so a cited paper may support only one of the underlying steps.

prostaglandin G2(1-) is produced from arachidonate.
prostaglandin G2(1-) is used to produce acceptor; prostaglandin H2(1-).
prostaglandin G2(1-) reacts with hydrogen donor.